BBC3 (Homo sapiens): relations recorded in Comparative Toxicogenomics Database
This database curates links between chemicals and genes. Its gene-to-gene pairs are inferred by rule, often only because both genes are linked to the same chemical, so the cited papers may not show a direct effect.

BBC3 changes the state of CASP3 [PMID 26524635, 35022897, 35259468, 36460225]; CASP9 [PMID 35259468]; CYCS [PMID 17368424]; PARP1 [PMID 26524635, 35022897]; TP53 [PMID 35022897].
BBC3 controls expression of BAX [PMID 26524635, 35022897]; BCL2 [PMID 26524635, 35022897]; BIRC5 [PMID 35022897]; CDC25C [PMID 35022897]; CDKN1A [PMID 35022897]; EGFR [PMID 35022897]; ERBB2 [PMID 35022897]; H2AX [PMID 35022897]; MET [PMID 35022897]; PMAIP1 [PMID 35022897]; XIAP [PMID 35022897].
BBC3 has its expression controlled by AKT1 [PMID 35259468]; BRAF [PMID 27689874]; FOXO3 [PMID 11463392, 11572983, 14684737, 14729977, 18676979, 20978166 and 8 more]; HIF1A [PMID 19410601]; MCL1 [PMID 32802178]; MET [PMID 27689874]; MSH2 [PMID 21285353]; MT2A [PMID 28507149]; SIRT1 [PMID 24451382]; SP1 [PMID 11463392, 14634023, 15790310, 16286009, 17189186, 17189187 and 5 more]; TNFSF10 [PMID 19509267]; TP53 [PMID 11463392, 11572983, 14665630, 14684737, 14729977, 15016801 and 32 more]; TP73 [PMID 11463392, 11572983, 14634023, 14684737, 14729977, 18579560 and 11 more]; USP8.
BBC3 has its state changed by SLC31A1 [PMID 21527555, 25594011]; TF [PMID 1375080, 18602874]; TP53 [PMID 19028473].
BBC3 is affected by (2E,6E,10E)-geranylgeranic acid [PMID 24658405]; (S)-amphetamine [PMID 23820845]; (S)-naringenin [PMID 36235125]; 17beta-estradiol [PMID 22467019, 23373633, 24954032, 25321415, 31614463]; 2,2',4,4',5,5'-hexachlorobiphenyl [PMID 24954032]; 2,2',4,4'-Tetrabromodiphenyl ether [PMID 27589474]; 2,3,7,8-tetrachlorodibenzodioxine [PMID 24954032]; 3,3'-diindolylmethane [PMID 22290291]; 3,4-methylenedioxymethamphetamine [PMID 23820845]; 4-hydroxyphenyl retinamide [PMID 16091745]; 5-aza-2'-deoxycytidine [PMID 17488656, 18573879, 19732952]; 5-fluorouracil [PMID 14665630, 15489892, 16481741, 16557594, 22525470]; 5-methoxypsoralen [PMID 30576070]; 6-O-methylguanine [PMID 29666243]; 9,10-phenanthroquinone [PMID 29108775]; Amidines analog [PMID 32294457]; Arsenic [PMID 32802178]; Arsenic Trioxide [PMID 17374990, 20723298, 21454520, 23892647, 24345465, 29266867 and 4 more]; Bardoxolone methyl [PMID 35724838]; Copper [PMID 16391388, 30911355]; D-penicillamine [PMID 22843330]; Dasatinib [PMID 29266867]; Dictamnine [PMID 34861243]; FR900359 [PMID 37730182]; GSK690693 [PMID 35259468].
BBC3 is affected by Gingerenone A [PMID 26242912]; Glucose [PMID 24451382, 33962019]; Glyphosate [PMID 32800223]; L-ascorbic acid [PMID 20530418]; LY294002 [PMID 20856197]; Licochalcone A [PMID 30055311]; Licochalcone B [PMID 33647349]; N(alpha)-methyl-L-tryptophan [PMID 31054353]; N,N,N',N'-tetrakis(2-pyridylmethyl)ethylenediamine [PMID 12756304]; N-Nitrosopyrrolidine [PMID 32234424]; N-acetyl-L-cysteine [PMID 32540572]; N-benzyloxycarbonyl-L-leucyl-L-leucyl-L-leucinal [PMID 20530418]; N-methyl-4-phenylpyridinium [PMID 18266926, 23500530]; Nonidet P-40 [PMID 26552463]; Nutlin-3 [PMID 16014563, 16439685, 20422343, 21109480]; Pemetrexed [PMID 35259468]; Pitavastatin [PMID 37956312]; Resveratrol [PMID 17636462, 23557933, 25533949, 25895606, 26341291]; Salinomycin [PMID 35914560]; Tungsten carbide [PMID 18078969]; acetylsalicylic acid [PMID 19936928]; acrolein [PMID 32699268]; actinomycin D [PMID 17581298]; aflatoxin B1 [PMID 21641981, 33354967, 34214637]; all-trans-retinoic acid [PMID 21532991].
BBC3 is affected by alpha-pinene [PMID 32699268]; amiodarone [PMID 36586010]; andrographolide [PMID 35724838]; anthra[1,9-cd]pyrazol-6(2H)-one [PMID 30472098, 32540572]; arsenite(3-) [PMID 20083129]; asbestos [PMID 27042963]; atrazine [PMID 22378314]; azoxystrobin [PMID 33512557]; bafilomycin A1 [PMID 35022897]; benzo[a]pyrene [PMID 19770486, 20064835, 21393351, 21569818, 21714911, 22228805 and 6 more]; benzo[a]pyrene diol epoxide I [PMID 26238291, 27694624, 28593498]; berberine [PMID 26712469]; bisphenol A [PMID 25181051, 27685785, 32145629, 32156529, 32407858, 35219798 and 1 more]; bortezomib [PMID 17898295, 20051518]; cadmium atom [PMID 28507149, 33891997, 35301059]; caffeine [PMID 19028473, 35688186]; calcitriol [PMID 35914560]; carboxin [PMID 33512557]; celecoxib [PMID 17368424, 18760266]; chelator [PMID 30911355]; chlorambucil [PMID 17476690]; chloroacetaldehyde [PMID 25596134]; chloroquine [PMID 35022897]; chlorpyrifos [PMID 32800223]; chromium atom [PMID 18602874].
BBC3 is affected by chromium(6+) [PMID 16166740]; cidofovir anhydrous [PMID 25596134]; cisplatin [PMID 16481741, 20650967, 21109480, 21285353, 21516125, 21527555 and 11 more]; cobalt atom [PMID 18078969, 24068677]; cobalt dichloride [PMID 19376846, 19714248, 21687937, 23380477]; copper(II) oxide [PMID 32285662]; copper(II) sulfate [PMID 19549813]; coumarin [PMID 31199928]; crystal violet [PMID 24535435]; curcumin [PMID 17332930]; cysteine protease inhibitor [PMID 35022897]; deltamethrin [PMID 32800223]; deoxynivalenol [PMID 22846391]; desferrioxamine B [PMID 33962019]; dexamethasone [PMID 25047013]; diallyl trisulfide [PMID 24460275]; dibenzo[a,l]pyrene [PMID 24954032]; diepoxybutane [PMID 29792945]; diethyl maleate [PMID 33545341]; dioscin [PMID 29990575, 33359023]; dioxygen [PMID 25596134, 29690507]; disodium selenite [PMID 28161410]; doxorubicin [PMID 16018998, 16439685, 18775851, 19714248, 20856197, 24816189 and 5 more]; endosulfan [PMID 29705383]; entinostat [PMID 25699604].
BBC3 is affected by epichlorohydrin [PMID 29792945]; erlotinib hydrochloride [PMID 25895606, 29274334]; ethyl methanesulfonate [PMID 23649840]; etoposide [PMID 21801448, 25699604, 37956312]; formaldehyde [PMID 23649840]; fostriecin [PMID 24954032]; gossypol [PMID 18840529]; hexadecanoic acid [PMID 24451382]; hydrogen peroxide [PMID 20044591]; hydroquinone [PMID 23416264]; indometacin [PMID 31916655]; iohexol [PMID 29705293]; iopamidol [PMID 29705293]; ivermectin [PMID 24658405]; juglone [PMID 31916655]; kaempferol [PMID 19028473]; maneb [PMID 18266926, 34897981]; melatonin [PMID 33962019]; menadione [PMID 20044591]; methamphetamine [PMID 23820845, 26524635, 29802913, 30394308, 34214594]; methotrexate [PMID 21114963, 21678067]; methyl 4alpha-methylergost-8,24(28)-diene-3,11-dion-26-oate [PMID 20557081]; methyl methanesulfonate [PMID 23649840]; metiram [PMID 32800223]; mevalonic acid [PMID 20045437].
BBC3 is affected by mono(2-ethylhexyl) phthalate [PMID 24706461]; morphine [PMID 19397953]; motexafin gadolinium [PMID 20530418]; naphthoquinone [PMID 23811387]; nefazodone [PMID 27288927]; nickel dichloride [PMID 23566959, 28552779]; niclosamide [PMID 30258081, 36318118]; nicotinamide [PMID 26712469]; nitric oxide [PMID 15126337]; nitrogen dioxide [PMID 27206323]; ochratoxin A [PMID 19367635, 30763683]; okadaic acid [PMID 24954032]; ozone [PMID 32699268, 35430440]; paclitaxel [PMID 16481741]; paracetamol [PMID 26690555]; paraquat [PMID 18266926, 27288846, 32680482, 34097952, 34897981]; perfluorooctanoic acid [PMID 26879310]; pevonedistat [PMID 24634471]; phenobarbital [PMID 19159669]; pinostrobin [PMID 37777166]; pitavastatin [PMID 37956312]; propylparaben [PMID 24481588]; ruxolitinib [PMID 30012499]; sanguinarine [PMID 24345465]; selinexor [PMID 37899423].
BBC3 is affected by silicon dioxide [PMID 23806026, 25895662]; simvastatin [PMID 17428261, 20045437, 21199873, 37956312]; sirolimus [PMID 19560264]; sodium arsenite [PMID 16166651, 20477944, 29361514, 30357543, 34032870, 34798143 and 1 more]; sulforaphane [PMID 27878984, 35724838]; sulindac [PMID 11906190]; testosterone [PMID 33359661]; thapsigargin [PMID 16018998, 22378314]; trichostatin A [PMID 15901671, 21527555, 25699604]; tunicamycin [PMID 22378314, 33545341]; urethane [PMID 28818685]; volatile organic compound [PMID 32699268]; vorinostat [PMID 19509267, 21527555]; xanthohumol [PMID 35259468]; zerumbone [PMID 36122806]; zinc acetate [PMID 20530418]; zinc pyrithione [PMID 20151177]; zinc sulfate [PMID 12756304].
BBC3 is in a complex with BCL2L1 [PMID 14634621, 14681455, 25618543]; HDAC1; TP53; TP63.